JI-20B (cpd17807) in ModelSEED biochemistry

formula C20H46N5O9, charge 5; SMILES C[NH2+][C@@H]1[C@@H](O)[C@@H](O[C@@H]2[C@@H](O)[C@H](O[C@H]3O[C@H]([C@@H](C)[NH3+])[C@@H](O)[C@H](O)[C@H]3[NH3+])[C@@H]([NH3+])C[C@H]2[NH3+])OC[C@]1(C)O; InChIKey WYJSPPYVEJPMJA-DJWUNRQOSA-S

Synonyms: Antibiotic JI-20B

KEGG C17705; MetaCyc CPD-14210

Formed in:
- H2O [inside] + ATP [inside] + JI-20B [inside] => ADP [inside] + Phosphate [inside] + H+ [inside] + JI-20B [outside] (rxn18826, EC 3.6.3.44)
- O2 + L-Glutamate + H+ + G418 => 2-Oxoglutarate + H2O2 + JI-20B (rxn23492)
Consumed in:
- JI-20B + 2 Donor-H2 <=> 2 H2O + Gentamicin C2 + 2 Acceptor (rxn23493)